Reaction: L-Selenocysteine + Reduced acceptor <-> L-Alanine + Acceptor + Selenide (SABIO-RK)
Pathways: Metabolic pathways; Selenocompound metabolism
KEGG Reaction: R03599
MetaNetX Reaction: MNXR148254

Arabidopsis thaliana: selenocysteine lyase (EC 4.4.1.16), NFS2 (Q93WX6). Source: CpSufE activates the cysteine desulfurase CpNifS for chloroplastic Fe-S cluster formation (PMID 16455656).
  - Reduced acceptor + L-Selenocysteine => L-Alanine + Acceptor + Selenide; tissue leaf; cofactor Pyridoxal phosphate; rate law Michaelis-Menten; pH 7.4, 25 °C; Km(L-Selenocysteine) 0.0029 ± 0.00036 M, concentration(unknown compound) 0.11 mg/ml, Vmax 4.067e-05 ± 1.167e-06 mol s^-1 g^-1, concentration(L-Selenocysteine) 1e-05 to 0.02 M, concentration(Pyridoxal phosphate) 1e-05 M
  - L-Selenocysteine + Reduced acceptor => Acceptor + Selenide + L-Alanine; tissue leaf; activated by CpSufE; cofactor Pyridoxal phosphate; rate law Michaelis-Menten; pH 7.4, 25 °C; concentration(L-Selenocysteine) 1e-05 to 0.02 M, Km(L-Selenocysteine) 0.00417 ± 0.00024 M, concentration(CpSufE) 0.09 mg/ml, concentration(Pyridoxal phosphate) 1e-05 M, Vmax 2.933e-05 ± 1.833e-06 mol s^-1 g^-1, concentration(unknown compound) 0.11 mg/ml
Arabidopsis thaliana: selenocysteine lyase (EC 4.4.1.16), ABA3 (Q9C5X8). Source: Characterization of the NifS-like domain of ABA3 from Arabidopsis thaliana provides insight into the mechanism of molybdenum cofactor sulfuration (PMID 15561708).
  - Reduced acceptor + L-Selenocysteine => Acceptor + Selenide + L-Alanine; cofactor Pyridoxal phosphate; rate law Michaelis-Menten; recombinant; pH 9.3, 37 °C; specific enz. activity 0.3567 mol s^-1 mol^-1, concentration(Reduced acceptor) 0.001 M, Km(L-Selenocysteine) 0.0002 M, concentration(L-Selenocysteine) 5e-06 to 0.001 M
Mus musculus: selenocysteine lyase (EC 4.4.1.16), Scly (Q9JLI6). Source: cDNA cloning, purification, and characterization of mouse liver selenocysteine lyase. Candidate for selenium delivery protein in selenoprotein synthesis (PMID 10692412).
  - Reduced acceptor + L-Selenocysteine => Selenide + Acceptor + L-Alanine; tissue liver; cofactor Pyridoxal phosphate; recombinant; pH 9; kcat 46 s^-1, kcat/Km(L-Selenocysteine) 4600 M^-1 s^-1, Km(L-Selenocysteine) 0.0099 M, Vmax 0.0009667 mol s^-1 g^-1